RHEA:14169: glutarate--CoA ligase

Enzyme classification: EC 6.2.1.6, glutarate--CoA ligase
Equation: glutarate + ATP + CoA = glutaryl-CoA + ADP + phosphate
Left side:
- glutarate [glutarate(2−)]: CHEBI:30921; formula C5H6O4, charge -2; SMILES O=C([O-])CCCC(=O)[O-]
- ATP [ATP(4−)]: CHEBI:30616; formula C10H12N5O13P3, charge -4; SMILES Nc1ncnc2c1ncn2[C@@H]1O[C@H](COP(=O)([O-])OP(=O)([O-])OP(=O)([O-])[O-])[C@@H](O)[C@H]1O
- CoA [coenzyme A(4−)]: CHEBI:57287; formula C21H32N7O16P3S, charge -4; SMILES CC(C)(COP(=O)([O-])OP(=O)([O-])OC[C@H]1O[C@@H](n2cnc3c(N)ncnc32)[C@H](O)[C@@H]1OP(=O)([O-])[O-])[C@@H](O)C(=O)NCCC(=O)NCCS
Right side:
- glutaryl-CoA [glutaryl-CoA(5−)]: CHEBI:57378; formula C26H37N7O19P3S, charge -5; SMILES CC(C)(COP(=O)([O-])OP(=O)([O-])OC[C@H]1O[C@@H](n2cnc3c(N)ncnc32)[C@H](O)[C@@H]1OP(=O)([O-])[O-])[C@@H](O)C(=O)NCCC(=O)NCCSC(=O)CCCC(=O)[O-]
- ADP [ADP(3−)]: CHEBI:456216; formula C10H12N5O10P2, charge -3; SMILES Nc1ncnc2c1ncn2[C@@H]1O[C@H](COP(=O)([O-])OP(=O)([O-])[O-])[C@@H](O)[C@H]1O
- phosphate [hydrogenphosphate]: CHEBI:43474; formula HO4P, charge -2; SMILES O=P([O-])([O-])O
Reaction SMILES (left to right): O=C([O-])CCCC(=O)[O-].NC1=NC=NC2=C1N=CN2[C@@H]1O[C@H](COP(=O)([O-])OP(=O)([O-])OP(=O)([O-])[O-])[C@@H](O)[C@H]1O.CC(C)(COP(=O)([O-])OP(=O)([O-])OC[C@H]1O[C@@H](N2C=NC3=C2N=CN=C3N)[C@H](O)[C@@H]1OP(=O)([O-])[O-])[C@@H](O)C(=O)NCCC(=O)NCCS>>CC(C)(COP(=O)([O-])OP(=O)([O-])OC[C@H]1O[C@@H](N2C=NC3=C2N=CN=C3N)[C@H](O)[C@@H]1OP(=O)([O-])[O-])[C@@H](O)C(=O)NCCC(=O)NCCSC(=O)CCCC(=O)[O-].NC1=NC=NC2=C1N=CN2[C@@H]1O[C@H](COP(=O)([O-])OP(=O)([O-])[O-])[C@@H](O)[C@H]1O.O=P([O-])([O-])O
Status: approved, chemically balanced.
Gene Ontology function: GO:0047948 glutarate-CoA ligase activity
Cross-references: MetaCyc GLUTARATE--COA-LIGASE-RXN; KEGG R02402

Literature: PMID:13769477
